# OBSL1-CUL7 complex

Organism: Homo sapiens
Source: CORUM
Cell line: HEK293T cells
Purification: coimmunoprecipitation
Reference: PMID 21572988

OBSL1 forms a physical complex with the scaffold protein Cul7, and thereby localizes Cul7 at the Golgi apparatus in neurons and promotes Golgi and dendrite morphogenesis.

Subunits (2):
- CUL7 (cullin 7): Cullin-7
- OBSL1 (obscurin like cytoskeletal adaptor 1): Obscurin-like protein 1

Functions: Golgi apparatus; Golgi organization; dendrite morphogenesis
